EC 2.5.1.9: riboflavin synthase (BRENDA) (part 3 of 3)
Reaction: 2 6,7-dimethyl-8-(1-D-ribityl)lumazine = riboflavin + 4-(1-D-ribitylamino)-5-amino-2,6-dihydroxypyrimidine

Protein in Methanocaldococcus jannaschii: studied in [Fischer 2005a, Illarionov 2005b, Ladenstein 2013]; ribC (Q58584) (AY442958, GenBank synthetic gene) [Fischer 2004]; ribC (Q58584) [Ramsperger 2006]
Reaction and mechanism in Methanocaldococcus jannaschii: 2 6,7-dimethyl-8-(1-D-ribityl)lumazine = riboflavin + 4-(1-D-ribitylamino)-5-amino-2,6-dihydroxypyrimidine (catalytic mechanism, stereochemistry, pentacyclic reaction intermediate, which is diastereomeric to the reaction intermediate of the enzyme from Escherichia coli) [Fischer 2005a]
Natural substrates and products in Methanocaldococcus jannaschii: 6,7-dimethyl-8-(1-D-ribityl)lumazine -> riboflavin + 5-amino-6-ribitylamino-2,4-(1H,3H)-pyrimidinedione (final step of biosynthesis of vitamin B2, i.e. riboflavin, the universal precursor of flavocoenzymes, overview) [Fischer 2005a]; archaeal enzymes have diverged early in evolution from a common ancestor [Fischer 2005a]; 6,7-dimethyl-8-(1-D-ribityl)lumazine -> riboflavin + 5-amino-6-ribitylamino-2,4-(1H,3H)-pyrimidinedione (ultimate step in the biosynthesis of riboflavin, pathway overview, evolution of vitamin B2 biosynthesis) [Fischer 2004]; 6,7-dimethyl-8-(1-D-ribityl)lumazine -> riboflavin + 4-(1-D-ribitylamino)-5-amino-2,6-dihydroxypyrimidine [Ladenstein 2013]
Substrates and products in Methanocaldococcus jannaschii: 6,7-dimethyl-8-(1-D-ribityl)lumazine -> riboflavin + 5-amino-6-ribitylamino-2,4-(1H,3H)-pyrimidinedione (dismutation, exchange of a C4 fragment, regio- and stereospecific reaction) [Fischer 2005a]; active with the dimeric pentacyclic reaction intermediate as substrate [Fischer 2005a]; 6,7-dimethyl-8-(1-D-ribityl)lumazine -> riboflavin + 5-amino-6-ribitylamino-2,4-(1H,3H)-pyrimidinedione (transfer of a 4-carbon fragment) [Fischer 2004]; activity with different isotopomers, stereochemistry, overview [Fischer 2004]; 2 6,7-dimethyl-8-ribityllumazine -> riboflavin + 5-amino-6-ribitylamino-2,4(1H,3H)-pyrimidine-dione (the reaction catalyzed by riboflavin synthase of Methanococcus jannaschii involves a pentacyclic intermediate, which is a diastereomer of the pentacyclic intermediate of riboflavin synthase of Escherichia coli) [Illarionov 2005b]
Metals and ions in Methanocaldococcus jannaschii: Mg2+ (preferred cation) [Fischer 2004]; Mn2+ (preferred cation) [Fischer 2004]; divalent cations are required for maximal activity [Fischer 2004]
Specific activity in Methanocaldococcus jannaschii: 0.011 µmol/min/mg (substrate 6,7-dimethyl-8-(1-D-ribityl)lumazine) [Fischer 2005a]; 0.021 µmol/min/mg (with substrate compound Q, a dimer of the pentameric reaction intermediate) [Fischer 2005a]; 0.002 µmol/min/mg (purified recombinant enzyme, in absence of divalent cations) [Fischer 2004]; 0.024 µmol/min/mg (purified recombinant enzyme, in presence of divalent cations) [Fischer 2004]
Subunits in Methanocaldococcus jannaschii: pentamer (homopentamer, folding topology) [Fischer 2005a]; pentamer (5 * 17500, recombinant enzyme) [Fischer 2004]; pentamer [Ramsperger 2006]; homopentamer [Ladenstein 2013]
Molecular weight in Methanocaldococcus jannaschii: 17500 Da (5 * 17500, recombinant enzyme) [Fischer 2004]; 88300 Da (sedimentation equilibrium centrifugation, recombinant enzyme) [Fischer 2004]
pH optimum in Methanocaldococcus jannaschii: 7 (assay at) [Fischer 2004]
Temperature optimum in Methanocaldococcus jannaschii: 40 °C (assay at) [Fischer 2004]
Crystal structure in Methanocaldococcus jannaschii: crystals of wild-type enzyme are grown at 18°C using the sitting drop vapor diffusion method by mixing equal amounts of protein (6 mg/ml) in 100 mM potassium phosphate, pH 7.0, containing 30 mM Tris and 2 mM dithiothreitol with a reservoir solution containing 0.1 M HEPES, pH 7.0, and 40% 2-methyl-2,4-pentanediol. Crystal structures of the enzyme and its complex with the substrate analog inhibitor, 6,7-dioxo-8-ribityllumazine [Ramsperger 2006]
Cloning in Methanocaldococcus jannaschii: optimization of expression in Escherichia coli by construction of a synthetic gene [Fischer 2004]; optimization of expression in Escherichia coli by construction of a synthetic gene, phylogenetic analysis [Fischer 2004]
Purification in Methanocaldococcus jannaschii: recombinant enzyme from Escherichia coli to homogeneity [Fischer 2004]
Names used in Methanocaldococcus jannaschii: lumazine synthase/riboflavin synthase complex [Ladenstein 2013]

Protein in Eremothecium ashbyi: studied in [Suzuki 1974, Mitsuda 1980]; purified enzyme [Suzuki 1973]
Reaction and mechanism in Eremothecium ashbyi: 2 6,7-dimethyl-8-(1-D-ribityl)lumazine = riboflavin + 4-(1-D-ribitylamino)-5-amino-2,6-dihydroxypyrimidine (reaction mechanism) [Mitsuda 1980]
Natural substrates and products in Eremothecium ashbyi: 6,7-dimethyl-8-ribityllumazine + 6,7-dimethyl-8-ribityllumazine -> riboflavin + 4-(1'-D-ribitylamino)-5-amino-2,6-dihydroxypyrimidine [Suzuki 1974, Suzuki 1973]; 6,7-dimethyl-8-ribityllumazine + 6,7-dimethyl-8-ribityllumazine -> riboflavin + 4-(1'-D-ribitylamino)-5-amino-2,6-dihydroxypyrimidine (biosynthetic pathway) [Mitsuda 1980]; salvage cycle for the by-product of the reaction is involved in the de novo synthesis of riboflavin [Mitsuda 1980]
Substrates and products in Eremothecium ashbyi: 6,7-dimethyl-8-ribityllumazine + 6,7-dimethyl-8-ribityllumazine -> riboflavin + 4-(1'-D-ribitylamino)-5-amino-2,6-dihydroxypyrimidine [Mitsuda 1980]
Activators (+) in Eremothecium ashbyi: diacetyl (activates) [Mitsuda 1980]
Inhibitors (-) in Eremothecium ashbyi: 6-Methyl-7-hydroxy-8-ribityllumazine [Suzuki 1973]; 7-hydroxy-6-(2-carboxyethyl)-8-(1-D-ribityl)lumazine [Suzuki 1973]; 7-hydroxy-6-(D-1,2-dihydroxyethyl)-8-(1-D-ribityl)lumazine [Suzuki 1973]; 7-Hydroxy-6-(L-1,2-dihydroxyethyl)-8-(1-D-ribityl)lumazine (i.e. photolumazine A) [Suzuki 1973]; 7-hydroxy-6-(p-hydroxyphenyl)-8-(1-D-ribityl)lumazine [Suzuki 1973]; 7-Hydroxy-6-hydroxymethyl-8-(1-D-ribityl)lumazine (photolumazine B) [Suzuki 1973]; 7-Hydroxy-8-(1-D-ribityl)lumazine (i.e. photolumazine) [Suzuki 1973]
Ki in Eremothecium ashbyi: 0.0029 mM for 6-Methyl-7-hydroxy-8-ribityllumazine [Suzuki 1973]; 0.003 mM for 7-Hydroxy-6-hydroxymethyl-8-(1-D-ribityl)lumazine [Suzuki 1973]; 0.011 mM for 7-Hydroxy-8-(1-D-ribityl)lumazine [Suzuki 1973]; 0.017 mM for 7-Hydroxy-6-(L-1,2-dihydroxyethyl)-8-(1-D-ribityl)lumazine [Suzuki 1973]; 0.017 mM for 7-hydroxy-6-(D-1,2-dihydroxyethyl)-8-(1-D-ribityl)lumazine [Suzuki 1973]; 0.027 mM for 7-hydroxy-6-(2-carboxyethyl)-8-(1-D-ribityl)lumazine [Suzuki 1973]; 0.028 mM for 7-hydroxy-6-(p-hydroxyphenyl)-8-(1-D-ribityl)lumazine [Suzuki 1973]
Specific activity in Eremothecium ashbyi: 1.2-2.8 µmol/min/mg (partially purified enzyme) [Suzuki 1974]; various estimation methods [Mitsuda 1980]; 0.16 µmol/min/mg (purified enzyme) [Mitsuda 1980]
Source tissue in Eremothecium ashbyi: mycelium [Suzuki 1974, Mitsuda 1980]
pH optimum in Eremothecium ashbyi: 6.5 [Suzuki 1974]
Temperature optimum in Eremothecium ashbyi: 47 °C [Suzuki 1974]
Storage in Eremothecium ashbyi: frozen, mycelium, several months without loss of activity [Mitsuda 1980]
Purification in Eremothecium ashbyi: partially [Suzuki 1974]

Protein in Geobacillus stearothermophilus: strain ATCC 8005 [Suzuki 1978]
Natural substrates and products in Geobacillus stearothermophilus: 6,7-dimethyl-8-ribityllumazine + 6,7-dimethyl-8-ribityllumazine -> riboflavin + 4-(1'-D-ribitylamino)-5-amino-2,6-dihydroxypyrimidine [Suzuki 1978]
Metals and ions in Geobacillus stearothermophilus: no effect by Ba2+, Co2+ [Suzuki 1978]
Activators (+) in Geobacillus stearothermophilus: no requirement for a cofactor [Suzuki 1978]
Inhibitors (-) in Geobacillus stearothermophilus: 5,5'-dithiobis(2-nitrobenzoate) [Suzuki 1978]; 6-Methyl-7-hydroxy-8-ribityllumazine [Suzuki 1978]; Ca2+ [Suzuki 1978]; Cu2+ [Suzuki 1978]; Hg2+ [Suzuki 1978]; iodoacetamide [Suzuki 1978]; Mg2+ [Suzuki 1978]; Mn2+ [Suzuki 1978]; no effect by Ba2+, Co2+, EDTA [Suzuki 1978]; p-chloromercuribenzoate [Suzuki 1978]; Zn2+ [Suzuki 1978]
Ki in Geobacillus stearothermophilus: 0.18 mM for 6-Methyl-7-hydroxy-8-ribityllumazine [Suzuki 1978]
KM in Geobacillus stearothermophilus: Km is temperature-dependent [Suzuki 1978]
Specific activity in Geobacillus stearothermophilus: 0.011 µmol/min/mg (purified enzyme) [Suzuki 1978]
Molecular weight in Geobacillus stearothermophilus: 345000 Da (gel filtration) [Suzuki 1978]
pH optimum in Geobacillus stearothermophilus: 6.7-7.2 [Suzuki 1978]
pH range in Geobacillus stearothermophilus: 5.4-8.8 (about 50% of activity maximum at pH 5.4 and 8.8) [Suzuki 1978]
Temperature optimum in Geobacillus stearothermophilus: 95 °C [Suzuki 1978]
Temperature range in Geobacillus stearothermophilus: 50-95 °C (50°C: about 10% of activity maximum, 80°C: about 30% of activity maximum, 95°C: activity maximum) [Suzuki 1978]
pH stability in Geobacillus stearothermophilus: 6-10 (26°C, 18 h, stable) [Suzuki 1978]; 6.3-7.6 (55°C, 18 h, stable) [Suzuki 1978]
Thermal stability in Geobacillus stearothermophilus: 60 °C (24 h, no loss of activity, without substrate) [Suzuki 1978]; 85 °C (10 min, complete loss of activity) [Suzuki 1978]
Stability in Geobacillus stearothermophilus: stable at 26°C in 4 M urea for 18 h, 4 M urea completely inactivates at 55°C [Suzuki 1978]
Storage in Geobacillus stearothermophilus: 4°C, 6 months, no loss of activity [Suzuki 1978]

Protein in Arabidopsis thaliana: studied in [Fischer 2005a]; AY604007, GenBank synthetic gene [Fischer 2005b]
Reaction and mechanism in Arabidopsis thaliana: 2 6,7-dimethyl-8-(1-D-ribityl)lumazine = riboflavin + 4-(1-D-ribitylamino)-5-amino-2,6-dihydroxypyrimidine (catalytic mechanism, stereochemistry) [Fischer 2005a]
Natural substrates and products in Arabidopsis thaliana: 6,7-dimethyl-8-(1-D-ribityl)lumazine -> riboflavin + 5-amino-6-ribitylamino-2,4-(1H,3H)-pyrimidinedione (final step of biosynthesis of vitamin B2, i.e. riboflavin, the universal precursor of flavocoenzymes, overview) [Fischer 2005a]; 6,7-dimethyl-8-(1-D-ribityl)lumazine -> riboflavin + 5-amino-6-ribitylamino-2,4-(1H,3H)-pyrimidinedione [Fischer 2005b]; vitamin B2 biosynthetic pathway evolution, hypothetical gene duplication conductive to the 2-domain architecture occurring very early in evolution [Fischer 2005b]
Substrates and products in Arabidopsis thaliana: 6,7-dimethyl-8-(1-D-ribityl)lumazine -> riboflavin + 5-amino-6-ribitylamino-2,4-(1H,3H)-pyrimidinedione (dismutation, exchange of a C4 fragment, regio- and stereospecific reaction) [Fischer 2005a]
Inhibitors (-) in Arabidopsis thaliana: riboflavin (sigmoidal product inhibition) [Fischer 2005b]
Ki in Arabidopsis thaliana: inhibition kinetics, recombinant enzyme [Fischer 2005b]
KM in Arabidopsis thaliana: kinetics, numerical simulation, recombinant enzyme [Fischer 2005b]
kcat in Arabidopsis thaliana: 0.027 s-1 for 6,7-dimethyl-8-(1-D-ribityl)lumazine (25°C, recombinant enzyme) [Fischer 2005b]
Subunits in Arabidopsis thaliana: trimer (2 folding topologies, the active site can be formed at the subunit interface or each subunit binds one substrate molecule) [Fischer 2005a]; trimer (3 * 21171, recombinant enzyme expressed from synthetic gene, electrospray mass spectrometry) [Fischer 2005b]
Molecular weight in Arabidopsis thaliana: 75000 Da [Fischer 2005a]; 21171 Da (3 * 21171, recombinant enzyme expressed from synthetic gene, electrospray mass spectrometry) [Fischer 2005b]; 67500 Da (recombinant enzyme expressed from synthetic gene, sedimentation equilibrium centrifugation and gel filtration) [Fischer 2005b]
pH optimum in Arabidopsis thaliana: 7.3 (assay at) [Fischer 2005b]
Temperature optimum in Arabidopsis thaliana: 25 °C (assay at) [Fischer 2005b]
Cloning in Arabidopsis thaliana: phylogenetic analysis, highly effective expression in Escherichia coli by construction of a synthetic gene optimized for heterologous expression by exchange of 59 codons [Fischer 2005b]
Purification in Arabidopsis thaliana: recombinant enzyme from Escherichia coli [Fischer 2005b]

Protein in Methanothermobacter thermautotrophicus: ribC (Q59587) (ribC (Q59587): Marburg strain; ribC (Q59587): gene ribC) [Eberhardt 1997]; studied in [Fischer 2005a, Ladenstein 2013]
Reaction and mechanism in Methanothermobacter thermautotrophicus: 2 6,7-dimethyl-8-(1-D-ribityl)lumazine = riboflavin + 4-(1-D-ribitylamino)-5-amino-2,6-dihydroxypyrimidine (catalytic mechanism, stereochemistry) [Fischer 2005a]
Natural substrates and products in Methanothermobacter thermautotrophicus: 6,7-dimethyl-8-ribityllumazine + 6,7-dimethyl-8-ribityllumazine -> riboflavin + 4-(1'-D-ribitylamino)-5-amino-2,6-dihydroxypyrimidine [Eberhardt 1997]; 6,7-dimethyl-8-(1-D-ribityl)lumazine -> riboflavin + 5-amino-6-ribitylamino-2,4-(1H,3H)-pyrimidinedione (final step of biosynthesis of vitamin B2, i.e. riboflavin, the universal precursor of flavocoenzymes, overview) [Fischer 2005a]; archaeal enzymes have diverged early in evolution from a common ancestor [Fischer 2005a]; 6,7-dimethyl-8-(1-D-ribityl)lumazine -> riboflavin + 4-(1-D-ribitylamino)-5-amino-2,6-dihydroxypyrimidine [Ladenstein 2013]
Substrates and products in Methanothermobacter thermautotrophicus: no activity with lumazine 5'-phosphate [Eberhardt 1997]; 6,7-dimethyl-8-(1-D-ribityl)lumazine -> riboflavin + 5-amino-6-ribitylamino-2,4-(1H,3H)-pyrimidinedione (dismutation, exchange of a C4 fragment, regio- and stereospecific reaction) [Fischer 2005a]
Metals and ions in Methanothermobacter thermautotrophicus: Mg2+ (absolute requirement) [Eberhardt 1997]
Specific activity in Methanothermobacter thermautotrophicus: 0.032 µmol/min/mg (purified recombinant enzyme) [Eberhardt 1997]; 0.032 µmol/min/mg (65°C) [Eberhardt 1997]; 0.045 µmol/min/mg (purified enzyme) [Eberhardt 1997]; 0.045 µmol/min/mg (65°C) [Eberhardt 1997]
Subunits in Methanothermobacter thermautotrophicus: pentamer (homopentamer, folding topology) [Fischer 2005a]; homotrimer [Ladenstein 2013]
Cloning in Methanothermobacter thermautotrophicus: DNA and amino acid sequence determination and analysis, functional expression in riboflavin-deficient Escherichia coli mutant BSV23 [Eberhardt 1997]
Purification in Methanothermobacter thermautotrophicus: 1500fold [Eberhardt 1997]
Names used in Methanothermobacter thermautotrophicus: lumazine synthase/riboflavin synthase complex [Ladenstein 2013]

Protein in Spinacia oleracea: spinach [Mitsuda 1971]
Natural substrates and products in Spinacia oleracea: 6,7-dimethyl-8-ribityllumazine + 6,7-dimethyl-8-ribityllumazine -> riboflavin + 4-(1'-D-ribitylamino)-5-amino-2,6-dihydroxypyrimidine [Mitsuda 1971]
Substrates and products in Spinacia oleracea: 6,7-dimethyl-8-ribityllumazine + 6,7-dimethyl-8-ribityllumazine => riboflavin + 4-(1'-D-ribitylamino)-5-amino-2,6-dihydroxypyrimidine [Mitsuda 1971]
Activators (+) in Spinacia oleracea: assay carried out under reducing condition to avoid side reactions and because of the lability of the enzyme in presence of O2 [Mitsuda 1971]
Inhibitors (-) in Spinacia oleracea: Cu2+ [Mitsuda 1971]; Hg2+ [Mitsuda 1971]; p-chloromercuribenzoate [Mitsuda 1971]
KM in Spinacia oleracea: 0.045 mM for 6,7-dimethyl-8-(1'-D-ribityl)lumazine (pH 7.5) [Mitsuda 1971]
Specific activity in Spinacia oleracea: assay method [Mitsuda 1971]; 0.00025 µmol/min/mg (partially purified enzyme) [Mitsuda 1971]
Source tissue in Spinacia oleracea: leaf [Mitsuda 1971]
pH optimum in Spinacia oleracea: 7.5 [Mitsuda 1971]
Temperature optimum in Spinacia oleracea: 37 °C (assay at) [Mitsuda 1971]
Temperature range in Spinacia oleracea: 25-45 °C [Mitsuda 1971]
Thermal stability in Spinacia oleracea: 80 °C (1 min, complete loss of activity) [Mitsuda 1971]
Stability in Spinacia oleracea: freezing, completely inactivates spinach enzyme [Mitsuda 1971]; reducing agents, e.g. cysteine, ascorbate or Na2SO4 stabilize yeast and spinach enzyme [Mitsuda 1971]
Storage in Spinacia oleracea: 0-4°C, stable for 1 week in presence of saturated ammonium sulfate [Mitsuda 1971]

Protein in Eremothecium gossypii: studied in [Plaut 1963, Plaut 1971]
Reaction and mechanism in Eremothecium gossypii: 2 6,7-dimethyl-8-(1-D-ribityl)lumazine = riboflavin + 4-(1-D-ribitylamino)-5-amino-2,6-dihydroxypyrimidine (reaction mechanism) [Plaut 1963, Plaut 1971]
Natural substrates and products in Eremothecium gossypii: 6,7-dimethyl-8-ribityllumazine + 6,7-dimethyl-8-ribityllumazine -> riboflavin + 4-(1'-D-ribitylamino)-5-amino-2,6-dihydroxypyrimidine [Plaut 1963, Plaut 1971]
Substrates and products in Eremothecium gossypii: overview [Plaut 1963]
Activators (+) in Eremothecium gossypii: 2,3-dimercapto-1-propanol (enhances activity) [Plaut 1963]; 2-mercaptoethanol (enhances activity) [Plaut 1963]; N-acetylcysteine (enhances activity) [Plaut 1963]; SO32- (enhances activity) [Plaut 1963]
KM in Eremothecium gossypii: 0.029 mM for 6,7-dimethyl-8-(1'-D-ribityl)lumazine [Plaut 1963]
Specific activity in Eremothecium gossypii: 0.266 µmol/min/mg (purified enzyme) [Plaut 1963]
Source tissue in Eremothecium gossypii: mycelium [Plaut 1963]
pH optimum in Eremothecium gossypii: 6.9 [Plaut 1963]
Temperature optimum in Eremothecium gossypii: 37 °C (assay at) [Plaut 1963, Plaut 1971]
Thermal stability in Eremothecium gossypii: 92 °C (1 min, complete loss of activity) [Plaut 1963]

Protein in Streptomyces davaonensis: ribH (Q2VCE7) [Grill 2007]; studied in [Kissling 2020]
Expression in Streptomyces davaonensis: up-regulated (all of the 23 genes annotated as rib genes in Streptomyces davaonensis are transcribed either in the exponential or in the stationary phase of growth or in both growth phases) [Kissling 2020]
Variants in Streptomyces davaonensis: overexpression in Escherichia coli can suppress the lack of pyrimidine deaminase/reductase in a riboflavin-deficient ribD- strain [Grill 2007]
Subunits in Streptomyces davaonensis: x * 22000, SDS-PAGE [Grill 2007]; N-terminal sequence is MFTGIVEELGEITAV [Grill 2007]
Molecular weight in Streptomyces davaonensis: 22000 Da (x * 22000, SDS-PAGE) [Grill 2007]
Cloning in Streptomyces davaonensis: expression in Escherichia coli [Grill 2007]
Names used in Streptomyces davaonensis: RibE1 [Kissling 2020]

Protein in Aquifex aeolicus: studied in [Azuma 2017]
Natural substrates and products in Aquifex aeolicus: 2 6,7-dimethyl-8-(1-D-ribityl)lumazine -> riboflavin + 4-(1-D-ribitylamino)-5-amino-2,6-dihydroxypyrimidine [Azuma 2017]
Function in Aquifex aeolicus: metabolism (lumazine synthase forms specific inclusion complexes with riboflavin synthase when both proteins are co-expressed in a heterologous host. Encapsulation of specific enzymes in self-assembling protein cages is a hallmark of bacterial compartments that function as counterparts to eukaryotic organelles) [Azuma 2017]
Variants in Aquifex aeolicus: DELTA1-180 (variant that lacks the C-terminal extension the coiled-coil and C-terminal peptide (AaRS1-180)) [Azuma 2017]; DELTA1-196 (variant that lacks the C-terminal extension (1-196). Substantial decrease in association efficiency with lumazine synthase is observed for the truncated variant) [Azuma 2017]; DELTA180-196 (variant that lacks the C-terminal extension the coiled-coil segment (DELTA180-196). The mutant enzyme associated with lumazine synthase to an about 3fold higher extent than the full-length riboflavin synthase) [Azuma 2017]; W207A (the mutant enzyme is taken up by lumazine synthase only 30% less efficiently than wild-type enzyme) [Azuma 2017]
Subunits in Aquifex aeolicus: homotrimer (each subunit comprising two beta-barrel catalytic domains (residues 1-179), a coiled-coil segment (residues 180-195), and a structurally disordered C-terminal extension (residues 196-207)) [Azuma 2017]
Cloning in Aquifex aeolicus: wild-type enzyme and the four deletion constructs are individually co-expressed with His6-tagged lumazine synthase in Escherichia coli. Lumazine synthase forms cage complexes with the cognate riboflavin synthase from Aquifex aeolicus when both proteins are co-produced in the cytosol of Escherichia coli. A 12-amino acid-long peptide at the C terminus of riboflavin synthase serves as a specific localization sequence responsible for targeting the guest to the protein compartment [Azuma 2017]

Protein in Momordica charantia: L0C7R1 (bitter melon) [Tuan 2012]
Expression in Momordica charantia: up-regulated (strongest expression levels are observed during the last stage of fruit ripening) [Tuan 2012]
Source tissue in Momordica charantia: flower (high expression) [Tuan 2012]; fruit [Tuan 2012]; leaf (high expression in young leaves) [Tuan 2012]
Subunits in Momordica charantia: x * 30670, calculated from amino acid sequence [Tuan 2012]
Molecular weight in Momordica charantia: 30670 Da (x * 30670, calculated from amino acid sequence) [Tuan 2012]
Names used in Momordica charantia: riboflavin synthetase [Tuan 2012]

Protein in Lycium chinense: W0FI48 [Tuan 2014]
Natural substrates and products in Lycium chinense: 6,7-dimethyl-8-(1-D-ribityl)lumazine -> riboflavin + 4-(1-D-ribitylamino)-5-amino-2,6-dihydroxypyrimidine [Tuan 2014]
Source tissue in Lycium chinense: flower [Tuan 2014]; fruit (highest expression in red fruits) [Tuan 2014]; leaf [Tuan 2014]; root [Tuan 2014]; stem [Tuan 2014]
Names used in Lycium chinense: riboflavin synthetase [Tuan 2014]

Protein in Hyoscyamus albus: HaRibD (I7GUL1) [Higa 2012]
Substrates and products in Hyoscyamus albus: 6,7-dimethyl-8-(1-D-ribityl)lumazine -> riboflavin + 4-(1-D-ribitylamino)-5-amino-2,6-dihydroxypyrimidine [Higa 2012]
Expression in Hyoscyamus albus: up-regulated (gene expression is up-regulated 5.7fold under iron deficiency) [Higa 2012]
Source tissue in Hyoscyamus albus: hairy root [Higa 2012]
Names used in Hyoscyamus albus: RibD [Higa 2012]; riboflavin synthetase [Higa 2012]

Protein in Klebsiella aerogenes / Neurospora crassa / Pseudomonas sp.: studied in [Plaut 1971]
Reaction and mechanism in Klebsiella aerogenes / Neurospora crassa / Pseudomonas sp.: 2 6,7-dimethyl-8-(1-D-ribityl)lumazine = riboflavin + 4-(1-D-ribitylamino)-5-amino-2,6-dihydroxypyrimidine (reaction mechanism) [Plaut 1971]
Natural substrates and products in Klebsiella aerogenes / Neurospora crassa / Pseudomonas sp.: 6,7-dimethyl-8-ribityllumazine + 6,7-dimethyl-8-ribityllumazine -> riboflavin + 4-(1'-D-ribitylamino)-5-amino-2,6-dihydroxypyrimidine [Plaut 1971]
Temperature optimum in Klebsiella aerogenes / Neurospora crassa / Pseudomonas sp.: 37 °C (assay at) [Plaut 1971]

Protein in Lactiplantibacillus plantarum: studied in [Plaut 1971, Bacher 1980]
Reaction and mechanism in Lactiplantibacillus plantarum: 2 6,7-dimethyl-8-(1-D-ribityl)lumazine = riboflavin + 4-(1-D-ribitylamino)-5-amino-2,6-dihydroxypyrimidine (reaction mechanism) [Plaut 1971]
Natural substrates and products in Lactiplantibacillus plantarum: 6,7-dimethyl-8-ribityllumazine + 6,7-dimethyl-8-ribityllumazine -> riboflavin + 4-(1'-D-ribitylamino)-5-amino-2,6-dihydroxypyrimidine [Plaut 1971, Bacher 1980]
Temperature optimum in Lactiplantibacillus plantarum: 37 °C (assay at) [Plaut 1971]

Protein in Oryza sativa: studied in [Zhao 2014]
Natural substrates and products in Oryza sativa: 6,7-dimethyl-8-(1-D-ribityl)lumazine -> riboflavin + 4-(1-D-ribitylamino)-5-amino-2,6-dihydroxypyrimidine [Zhao 2014]
Function in Oryza sativa: physiological function (enzyme overexpression in transgenic tobacco leads to enhanced resistance to tobacco mosaic virus in correlation with enhanced expression of defence response genes) [Zhao 2014]
Cloning in Oryza sativa: expressed in Nicotiana tabacum [Zhao 2014]

Protein in Eremothecium gossypii AG33: studied in [Plaut 1963]
Natural substrates and products in Eremothecium gossypii AG33: 6,7-dimethyl-8-ribityllumazine + 6,7-dimethyl-8-ribityllumazine -> riboflavin + 4-(1'-D-ribitylamino)-5-amino-2,6-dihydroxypyrimidine [Plaut 1963]
Substrates and products in Eremothecium gossypii AG33: overview [Plaut 1963]

Protein in Methanothermobacter thermautotrophicus Marburg / DSM 2133: ribC (Q59587) (Marburg strain) [Eberhardt 1997]
Natural substrates and products in Methanothermobacter thermautotrophicus Marburg / DSM 2133: 6,7-dimethyl-8-ribityllumazine + 6,7-dimethyl-8-ribityllumazine -> riboflavin + 4-(1'-D-ribitylamino)-5-amino-2,6-dihydroxypyrimidine [Eberhardt 1997]
Substrates and products in Methanothermobacter thermautotrophicus Marburg / DSM 2133: no activity with lumazine 5'-phosphate [Eberhardt 1997]

Protein in Bacillus licheniformis / Moorella thermoacetica / Paenibacillus polymyxa / Priestia megaterium: contains heavy and light form of the enzyme [Bacher 1980]
Natural substrates and products in Bacillus licheniformis / Moorella thermoacetica / Paenibacillus polymyxa / Priestia megaterium: 6,7-dimethyl-8-ribityllumazine + 6,7-dimethyl-8-ribityllumazine -> riboflavin + 4-(1'-D-ribitylamino)-5-amino-2,6-dihydroxypyrimidine [Bacher 1980]

Protein in Escherichia coli B / ATCC 11303: B [Bacher 1980]
Natural substrates and products in Escherichia coli B / ATCC 11303: 6,7-dimethyl-8-ribityllumazine + 6,7-dimethyl-8-ribityllumazine -> riboflavin + 4-(1'-D-ribitylamino)-5-amino-2,6-dihydroxypyrimidine [Bacher 1980]

Protein in Pseudomonas iodinum / Rhodococcus ruber / Streptomyces venezuelae: studied in [Bacher 1980]
Natural substrates and products in Pseudomonas iodinum / Rhodococcus ruber / Streptomyces venezuelae: 6,7-dimethyl-8-ribityllumazine + 6,7-dimethyl-8-ribityllumazine -> riboflavin + 4-(1'-D-ribitylamino)-5-amino-2,6-dihydroxypyrimidine [Bacher 1980]

Protein in Brucella abortus 2308: ribE (Q2YN92) [Serer 2014]
Natural substrates and products in Brucella abortus 2308: 6,7-dimethyl-8-(1-D-ribityl)lumazine -> riboflavin + 4-(1-D-ribitylamino)-5-amino-2,6-dihydroxypyrimidine [Serer 2014]

Protein in no activity in Homo sapiens: studied in [Liao 2001]

Protein in Methanocaldococcus jannaschii DSM 2661: ribC (Q58584) [Ramsperger 2006]

References:
[Plaut 1963] Plaut, G.W.E. Studies on the nature of the enzymic conversion of 6,7-dimethyl-8-ribityllumazine to riboflavin (1963), J. Biol. Chem., 238, 2225-2243.
[Plaut 1971] Plaut, G.W.E.; Harvey, R.A. The enzymatic synthesis of riboflavin (1971), Methods Enzymol., 18B, 515-538.
[Suzuki 1974] Suzuki, Y.; Nishikawa, Y.; Mitsuda, H. Catalytic properties of riboflavin synthetase from a high-riboflavinogenic Eremothecium ashbyii (1974), J. Nutr. Sci. Vitaminol., 20, 301-316.
[Mitsuda 1971] Mitsuda, H.; Kawai, F.; Suzuki, Y. Assay methods, isolation procedures, and catalytic properties of riboflavin synthetase from spinach (1971), Methods Enzymol., 18B, 539-543.
[Suzuki 1973] Suzuki, A.; Goto, M. Photolumazines, new naturally occurring inhibitors of riboflavin synthetase (1973), Biochim. Biophys. Acta, 313, 229-234.
[Bacher 1980] Bacher, A.; Baur, R.; Eggers, U.; Harders, H.D.; Otto, M.K.; Schnepple, H. Riboflavin synthases of Bacillus subtilis. Purification and properties (1980), J. Biol. Chem., 255, 632-637.
[Mitsuda 1980] Mitsuda, H.; Nakajima, K.; Nadamoto, T.; Yamada, Y. Riboflavin synthetase from Eremothecium ashbyii and a salvage pathway of the by-product in the enzyme reaction (1980), Methods Enzymol., 66, 307-323.
[Suzuki 1978] Suzuki, Y.; Terai, Y.; Abe, S. Purification and some properties of riboflavin synthetase from Bacillus stearothermophilus ATCC 8005 (1978), Appl. Environ. Microbiol., 35, 258-263.
[Eberhardt 1997] Eberhardt, S.; Korn, S.; Lottspeich, F.; Bacher, A. Biosynthesis of riboflavin: an unusual riboflavin synthase of Methanobacterium thermoautotrophicum (1997), J. Bacteriol., 179, 2938-2943.
[Liao 2001] Liao, D.I.; Wawrzak, Z.; Calabrese, J.C.; Viitanen, P.V.; Jordan, D.B. Crystal structure of riboflavin synthase (2001), Structure, 9, 399-408.
[Fischer 2005a] Fischer, M.; Romisch, W.; Illarionov, B.; Eisenreich, W.; Bacher, A. Structures and reaction mechanisms of riboflavin synthases of eubacterial and archaeal origin (2005), Biochem. Soc. Trans., 33, 780-784.
[Fischer 2005b] Fischer, M.; Haase, I.; Feicht, R.; Schramek, N.; Kohler, P.; Schieberle, P.; Bacher, A. Evolution of vitamin B2 biosynthesis: riboflavin synthase of Arabidopsis thaliana and its inhibition by riboflavin (2005), Biol. Chem., 386, 417-428.
[Fischer 2004] Fischer, M.; Schott, A.K.; Romisch, W.; Ramsperger, A.; Augustin, M.; Fidler, A.; Bacher, A.; Richter, G.; Huber, R.; Eisenreich, W. Evolution of vitamin B2 biosynthesis. A novel class of riboflavin synthase in Archaea (2004), J. Mol. Biol., 343, 267-278.
[Grill 2007] Grill, S.; Yamaguchi, H.; Wagner, H.; Zwahlen, L.; Kusch, U.; Mack, M. Identification and characterization of two Streptomyces davawensis riboflavin biosynthesis gene clusters (2007), Arch. Microbiol., 188, 377-387.
[Tuan 2012] Tuan, P.A.; Kim, J.K.; Lee, S.; Chae, S.C.; Park, S.U. Riboflavin accumulation and characterization of cDNAs encoding lumazine synthase and riboflavin synthase in bitter melon (Momordica charantia) (2012), J. Agric. Food Chem., 60, 11980-11986.
[Higa 2012] Higa, A.; Khandakar, J.; Mori, Y.; Kitamura, Y. Increased de novo riboflavin synthesis and hydrolysis of FMN are involved in riboflavin secretion from Hyoscyamus albus hairy roots under iron deficiency (2012), Plant Physiol. Biochem., 58, 166-173.
[Illarionov 2005b] Illarionov, B.; Eisenreich, W.; Schramek, N.; Bacher, A.; Fischer, M. Biosynthesis of vitamin B2: diastereomeric reaction intermediates of archaeal and non-archaeal riboflavin synthases (2005), J. Biol. Chem., 280, 28541-28546.
[Ramsperger 2006] Ramsperger, A.; Augustin, M.; Schott, A.K.; Gerhardt, S.; Krojer, T.; Eisenreich, W.; Illarionov, B.; Cushman, M.; Bacher, A.; Huber, R.; Fischer, M. Crystal structure of an archaeal pentameric riboflavin synthase in complex with a substrate analog inhibitor: stereochemical implications (2006), J. Biol. Chem., 281, 1224-1232.
[Serer 2014] Serer, M.I.; Bonomi, H.R.; Guimaraes, B.G.; Rossi, R.C.; Goldbaum, F.A.; Klinke, S. Crystallographic and kinetic study of riboflavin synthase from Brucella abortus, a chemotherapeutic target with an enhanced intrinsic flexibility (2014), Acta Crystallogr. Sect. D, 70, 1419-1434.
[Zhao 2014] Zhao, Y.; Wang, D.; Wu, T.; Guo, A.; Dong, H.; Zhang, C. Transgenic expression of a rice riboflavin synthase gene in tobacco enhances plant growth and resistance to Tobacco mosaic virus (2014), Can. J. Plant Pathol., 36, 100-109.
[Ladenstein 2013] Ladenstein, R.; Fischer, M.; Bacher, A. The lumazine synthase/riboflavin synthase complex: shapes and functions of a highly variable enzyme system (2013), FEBS J., 280, 2537-2563.
[Tuan 2014] Tuan, P.; Zhao, S.; Kim, J.; Kim, Y.; Yang, J.; Li, C.; Kim, S.; Arasu, M.; Al-Dhabi, N.; Park, S. Riboflavin accumulation and molecular characterization of cDNAs encoding bifunctional GTP cyclohydrolase II/3,4-dihydroxy-2-butanone 4-phosphate synthase, lumazine synthase, and riboflavin synthase in different organs of Lycium chinense plant (2014), Molecules, 19, 17141-17153.
[Kissling 2020] Kissling, L.; Schneider, C.; Seibel, K.; Dorjjugder, N.; Busche, T.; Kalinowski, J.; Mack, M. The roseoflavin producer Streptomyces davaonensis has a high catalytic capacity and specific genetic adaptations with regard to the biosynthesis of riboflavin (2020), Environ. Microbiol., 22, 3248-3265 .
[Azuma 2017] Azuma, Y.; Zschoche, R.; Hilvert, D. The C-terminal peptide of Aquifex aeolicus riboflavin synthase directs encapsulation of native and foreign guests by a cage-forming lumazine synthase (2017), J. Biol. Chem., 292, 10321-10327 .